Pathway figure: Main receptor of the Coronavirus is ACE2, which is the main factor of the renin-angiotensin system (RAS) in pulmonary and cardiovascular disorders (, )
Paper: Combination of C21 and ARBs with rhACE2 as a therapeutic protocol: A new promising approach for treating ARDS in patients with coronavirus infection. Marzieh Soheili, et al. Med J Islam Repub Iran. 2020;34:120-120. PMC7722962, F4
Text mining of the figure suggests these Homo sapiens genes: ACE, ACE2, AGTR2, TBL1XR1

Caption: The main receptor of the Coronavirus is ACE2, which is the main factor of the renin-angiotensin system (RAS) in pulmonary and cardiovascular disorders (, ). The normal pathway has been shown in . As it is presented, ACE accelerates producing ANG II from ANG I. Then, ANG II effects are mediated by its receptor angiotensin receptor 1 (AT1R), which leads to activating vasoconstriction and cell proliferation. On the other hand, ACE2 (expressed in vascular endothelial cells of heart, kidneys, testis, and lung) () converts AG II to ANG 1-7 to mediate AT2R receptors for activating vasodilation and apoptosis, which can prevent the proliferation of fibroblasts in the lung (). One of the important pathways which influences related lung disorders, such as cardiovascular disorders, pulmonary hypertension, pulmonary edema, and pulmonary fibrosis, are the diseases related to RAS dysfunction (). Pulmonary fibrosis is reported as a considerable problem that occurs due to SARS-CoV-2, which is seen in the chest CT scan and is produced through the fibroblasts activated by ANG2 immune-reactivation of lung fibroblasts, macrophages and bronchiolar and alveolar epithelium (). These reactions are seen in the chest CT scan as multiple patchy consolidations and ground-glass opacities (GGO) (). All these pathologies are because of the involvement of RAS in SARS pathogenesis. SARS-CoV-2 is downregulated when it binds to its receptor (ACE2). The downregulation of ACE2 expression leads to ARDS through decreasing AT2R and preventing vasodilatation and fibroblast apoptosis (). is representative of this cascade. Kuba et al believe that ACE2 can be applied as a novel drug for controlling ARDS (). In the case of SARS-CoV-2, there is a tentative suggestion that should be considered to treat ARDS in patients with SARS-CoV-2. Since the pathway of AT1R is amplified by SARS-CoV-2, angiotensin II receptor blockers (ARBs), such as losartan, telmisartan or valsartan, can reduce the intensity of invasion and mortality of SARS-CoV-2 infection (). Therefore, increasing ACE2 activity and redirecting the RAS pathway in the direction of the ATII R stimulation might be an effective potential therapy for ARDS related to SARS-CoV-2 (). Activation of angiotensin II receptors (AT2R) can be a mechanism that leads to vasodilation, apoptosis, and inhibition of fibroblast cell proliferation in the lung. Therefore, redirection of the RAS system to activate AT2R requires the use of the C21 molecule as the selective and specific agonist of ATII R.
